Tetradecanoylphorbol Acetate (part 2 of 9)
Mus musculus, Comparative Toxicogenomics Database, MeSH D013755

- Tetradecanoylphorbol Acetate promotes the reaction [Bucladesine results in increased phosphorylation of CREB1 protein] (PMID 19282384)
- Tetradecanoylphorbol Acetate promotes the reaction [CREB1 protein modified form binds to STAR promoter] (PMID 19282384, 21047949)
- [Tetradecanoylphorbol Acetate promotes the reaction [CREB1 protein modified form binds to STAR promoter]] promotes the reaction [CREBBP protein binds to STAR promoter] (PMID 19282384)
- PRKD1 protein promotes the reaction [Tetradecanoylphorbol Acetate promotes the reaction [CREBBP protein binds to STAR promoter]] (PMID 21047949)
- Resveratrol inhibits the reaction [Tetradecanoylphorbol Acetate promotes the reaction [CREBBP protein binds to RELA protein]] (PMID 16474181)
- Tetradecanoylphorbol Acetate promotes the reaction [CREBBP protein binds to RELA protein] (PMID 16474181)
- Tetradecanoylphorbol Acetate promotes the reaction [CREBBP protein binds to STAR promoter] (PMID 21047949)
- lithol rubine BCA analog promotes the reaction [Tetradecanoylphorbol Acetate results in increased expression of CRLF2 mRNA] (PMID 29462589)
- lithol rubine BCA promotes the reaction [Tetradecanoylphorbol Acetate results in increased expression of CRLF2 mRNA] (PMID 29462589)
- 1,3-dimethylthiourea inhibits the reaction [Tetradecanoylphorbol Acetate results in increased expression of CSF2 protein] (PMID 11752025)
- Cyclosporine inhibits the reaction [[Calcimycin co-treated with Tetradecanoylphorbol Acetate] results in increased expression of CSF2 protein] (PMID 1376361)
- Sirolimus inhibits the reaction [Tacrolimus inhibits the reaction [[Tetradecanoylphorbol Acetate co-treated with Calcimycin] results in increased expression of CSF2 protein]] (PMID 1376361)
- Tacrolimus inhibits the reaction [[Calcimycin co-treated with Tetradecanoylphorbol Acetate] results in increased expression of CSF2 protein] (PMID 1376361)
- [Tetradecanoylphorbol Acetate co-treated with Calcimycin] results in increased expression of CSF2 protein (PMID 1376361)
- [Methylnitronitrosoguanidine co-treated with Tetradecanoylphorbol Acetate] results in decreased expression of CTSB mRNA (PMID 19840844)
- [Tetradecanoylphorbol Acetate co-treated with [Cadmium Chloride results in increased abundance of Cadmium]] affects the expression of CTSH mRNA (PMID 31904401)
- [Methylnitronitrosoguanidine co-treated with Tetradecanoylphorbol Acetate] results in increased expression of CTSL mRNA (PMID 19840844)
- corosolic acid analog inhibits the reaction [Tetradecanoylphorbol Acetate results in increased expression of CXCL1 mRNA] (PMID 26513295)
- corosolic acid inhibits the reaction [Tetradecanoylphorbol Acetate results in increased expression of CXCL1 mRNA] (PMID 26513295)
- IL17RA gene mutant form inhibits the reaction [Tetradecanoylphorbol Acetate results in increased expression of CXCL1 mRNA] (PMID 22359662)
- maslinic acid inhibits the reaction [Tetradecanoylphorbol Acetate results in increased expression of CXCL1 mRNA] (PMID 26513295)
- IL17RA gene mutant form inhibits the reaction [Tetradecanoylphorbol Acetate results in decreased expression of CXCL10 mRNA] (PMID 22359662)
- [Methylcholanthrene co-treated with Tetradecanoylphorbol Acetate] results in decreased expression of CXCL10 mRNA (PMID 23519560)
- [Methylcholanthrene co-treated with Tetradecanoylphorbol Acetate] results in decreased expression of CXCL12 mRNA (PMID 23519560)
- IL17RA gene mutant form inhibits the reaction [Tetradecanoylphorbol Acetate results in decreased expression of CXCL16 mRNA] (PMID 22359662)
- 4-(5-benzo(1,3)dioxol-5-yl-4-pyridin-2-yl-1H-imidazol-2-yl)benzamide inhibits the reaction [Tetradecanoylphorbol Acetate results in increased expression of CXCL2 mRNA] (PMID 20852150)
- augustic acid inhibits the reaction [Tetradecanoylphorbol Acetate results in increased expression of CXCL2 mRNA] (PMID 26513295)
- corosolic acid analog inhibits the reaction [Tetradecanoylphorbol Acetate results in increased expression of CXCL2 mRNA] (PMID 26513295)
- corosolic acid inhibits the reaction [Tetradecanoylphorbol Acetate results in increased expression of CXCL2 mRNA] (PMID 26513295)
- decursin inhibits the reaction [Tetradecanoylphorbol Acetate results in increased expression of CXCL2 protein] (PMID 31351099)
- maslinic acid analog inhibits the reaction [Tetradecanoylphorbol Acetate results in increased expression of CXCL2 mRNA] (PMID 26513295)
- maslinic acid inhibits the reaction [Tetradecanoylphorbol Acetate results in increased expression of CXCL2 mRNA] (PMID 26513295)
- Oleanolic Acid inhibits the reaction [Tetradecanoylphorbol Acetate results in increased expression of CXCL2 mRNA] (PMID 26513295)
- Ursolic Acid inhibits the reaction [Tetradecanoylphorbol Acetate results in increased expression of CXCL2 mRNA] (PMID 26513295)
- [Methylcholanthrene co-treated with Tetradecanoylphorbol Acetate] results in decreased expression of CXCL5 mRNA (PMID 23519560)
- IL17RA gene mutant form inhibits the reaction [Tetradecanoylphorbol Acetate results in decreased expression of CXCL9 mRNA] (PMID 22359662)
- diphenyleneiodonium inhibits the reaction [Tetradecanoylphorbol Acetate results in increased activity of CYBB protein] (PMID 29183754)
- Staurosporine inhibits the reaction [Tetradecanoylphorbol Acetate results in increased activity of CYBB protein] (PMID 29183754)
- [Tetradecanoylphorbol Acetate co-treated with Ionomycin] results in increased expression of CYP1A1 mRNA (PMID 9415701)
- [Tetradecanoylphorbol Acetate co-treated with Ionomycin] results in increased expression of CYP1A1 protein (PMID 9415701)
- Tetradecanoylphorbol Acetate inhibits the reaction [benzotriphenylene results in increased expression of CYP1A1 mRNA] (PMID 1497680)
- Tetradecanoylphorbol Acetate inhibits the reaction [Copper results in increased expression of CYP1A1 mRNA] (PMID 18078826)
- Tetradecanoylphorbol Acetate inhibits the reaction [Lead results in increased expression of CYP1A1 mRNA] (PMID 18078826)
- Tetradecanoylphorbol Acetate inhibits the reaction [Mercury results in increased expression of CYP1A1 mRNA] (PMID 18078826)
- Tetradecanoylphorbol Acetate inhibits the reaction [Tetrachlorodibenzodioxin results in increased expression of CYP1A1 mRNA] (PMID 1313028, 18078826)
- Tetradecanoylphorbol Acetate promotes the reaction [6-(4-diethylamino)phenyl-7-chloro-5,8-quinolinedione results in increased expression of CYP1A1 mRNA] (PMID 11710520)
- Tetradecanoylphorbol Acetate promotes the reaction [Copper inhibits the reaction [Tetrachlorodibenzodioxin results in increased expression of CYP1A1 protein]] (PMID 18078826)
- Tetradecanoylphorbol Acetate promotes the reaction [Lead inhibits the reaction [Tetrachlorodibenzodioxin results in increased expression of CYP1A1 protein]] (PMID 18078826)
- Tetradecanoylphorbol Acetate promotes the reaction [Mercury inhibits the reaction [Tetrachlorodibenzodioxin results in increased expression of CYP1A1 protein]] (PMID 18078826)
- Tetradecanoylphorbol Acetate inhibits the reaction [Tetrachlorodibenzodioxin results in increased expression of CYP1A2 mRNA] (PMID 1313028)
- chelerythrine promotes the reaction [Tetradecanoylphorbol Acetate inhibits the reaction [Tetrachlorodibenzodioxin results in increased expression of CYP1B1 mRNA]] (PMID 10037446)
- Tetradecanoylphorbol Acetate inhibits the reaction [CYP1B1 protein results in increased metabolism of 9,10-Dimethyl-1,2-benzanthracene] (PMID 10037446)
- Tetradecanoylphorbol Acetate inhibits the reaction [Tetrachlorodibenzodioxin promotes the reaction [CYP1B1 protein results in increased metabolism of 9,10-Dimethyl-1,2-benzanthracene]] (PMID 10037446)
- Tetradecanoylphorbol Acetate inhibits the reaction [Tetrachlorodibenzodioxin results in increased expression of CYP1B1 mRNA] (PMID 10037446)
- corosolic acid inhibits the reaction [Tetradecanoylphorbol Acetate results in decreased expression of CYP27B1 mRNA] (PMID 32135139)
- [sodium arsenite co-treated with Tetradecanoylphorbol Acetate] results in decreased expression of CYP2F2 mRNA (PMID 16368122)
- [sodium arsenite co-treated with Tetradecanoylphorbol Acetate] results in decreased expression of CYP7B1 mRNA (PMID 16368122)
- [Tetradecanoylphorbol Acetate co-treated with [Cadmium Chloride results in increased abundance of Cadmium]] affects the expression of D6ERTD527E mRNA (PMID 31904401)
- [Methylcholanthrene co-treated with Tetradecanoylphorbol Acetate] results in decreased expression of DAPK1 mRNA (PMID 23519560)
- [Methylcholanthrene co-treated with Tetradecanoylphorbol Acetate] results in increased expression of DAPK2 mRNA (PMID 23519560)
- corosolic acid inhibits the reaction [Tetradecanoylphorbol Acetate results in increased expression of DKK2 mRNA] (PMID 32135139)
- [Methylnitronitrosoguanidine co-treated with Tetradecanoylphorbol Acetate] results in decreased expression of DLG1 mRNA (PMID 19840844)
- deoxynivalenol inhibits the reaction [[Tetradecanoylphorbol Acetate co-treated with Ionomycin] results in increased expression of DNAJC3 mRNA] (PMID 10652249)
- [Tetradecanoylphorbol Acetate co-treated with Ionomycin] results in increased expression of DNAJC3 mRNA (PMID 10652249)
- [Tetradecanoylphorbol Acetate co-treated with [Cadmium Chloride results in increased abundance of Cadmium]] affects the expression of DNER mRNA (PMID 31904401)
- corosolic acid inhibits the reaction [Tetradecanoylphorbol Acetate results in decreased expression of DOCK8 mRNA] (PMID 32135139)
- corosolic acid inhibits the reaction [Tetradecanoylphorbol Acetate results in decreased methylation of DUSP22 gene] (PMID 32135139)
- [Tetradecanoylphorbol Acetate co-treated with [Cadmium Chloride results in increased abundance of Cadmium]] affects the expression of EAR2 mRNA (PMID 31904401)
- [Tetradecanoylphorbol Acetate co-treated with [Cadmium Chloride results in increased abundance of Cadmium]] affects the expression of EFEMP1 mRNA (PMID 31904401)
- Tetradecanoylphorbol Acetate inhibits the reaction [EGF protein binds to EGFR protein] (PMID 6309801)
- AG 1879 inhibits the reaction [[Tetradecanoylphorbol Acetate co-treated with Capsaicin] results in increased phosphorylation of EGFR protein] (PMID 20660715)
- EGFR gene mutant form inhibits the reaction [Capsaicin promotes the reaction [Tetradecanoylphorbol Acetate results in increased expression of PTGS2 mRNA]] (PMID 20660715)
- EGFR gene mutant form inhibits the reaction [Capsaicin promotes the reaction [Tetradecanoylphorbol Acetate results in increased expression of PTGS2 protein]] (PMID 20660715)
- EGFR gene mutant form inhibits the reaction [[Tetradecanoylphorbol Acetate co-treated with Capsaicin] results in increased phosphorylation of MAPK1 protein] (PMID 20660715)
- EGFR gene mutant form inhibits the reaction [[Tetradecanoylphorbol Acetate co-treated with Capsaicin] results in increased phosphorylation of MAPK3 protein] (PMID 20660715)
- Resveratrol inhibits the reaction [Tetradecanoylphorbol Acetate results in increased expression of EGFR] (PMID 26100520)
- Resveratrol promotes the reaction [Ursolic Acid inhibits the reaction [Tetradecanoylphorbol Acetate results in increased expression of EGFR]] (PMID 26100520)
- RTKI cpd inhibits the reaction [[Tetradecanoylphorbol Acetate co-treated with Capsaicin] results in increased phosphorylation of EGFR protein] (PMID 20660715)
- [Tetradecanoylphorbol Acetate co-treated with Capsaicin] results in increased phosphorylation of EGFR protein (PMID 20660715)
- Ursolic Acid inhibits the reaction [Tetradecanoylphorbol Acetate results in increased expression of EGFR] (PMID 26100520)
- Ursolic Acid promotes the reaction [Resveratrol inhibits the reaction [Tetradecanoylphorbol Acetate results in increased expression of EGFR]] (PMID 26100520)
- [Methylnitronitrosoguanidine co-treated with Tetradecanoylphorbol Acetate] results in increased expression of EIF1 mRNA (PMID 19840844)
- [Methylcholanthrene co-treated with Tetradecanoylphorbol Acetate] results in increased expression of EIF4E1B mRNA (PMID 23519560)
- [Methylcholanthrene co-treated with Tetradecanoylphorbol Acetate] results in increased expression of ELMO1 mRNA (PMID 23519560)
- [Methylcholanthrene co-treated with Tetradecanoylphorbol Acetate] results in decreased expression of EPAS1 mRNA (PMID 23519560)
- [Methylcholanthrene co-treated with Tetradecanoylphorbol Acetate] results in increased expression of EPHB6 mRNA (PMID 23519560)
- Tetradecanoylphorbol Acetate results in increased cleavage of and results in increased secretion of EREG protein (PMID 15066986)
- [sodium arsenite co-treated with Tetradecanoylphorbol Acetate] results in increased expression of ESR1 mRNA (PMID 16368122)
- [sodium arsenite co-treated with Tetradecanoylphorbol Acetate] results in increased expression of ESR1 protein (PMID 16368122)
- Tetradecanoylphorbol Acetate promotes the reaction [Estradiol results in increased expression of ESR1 protein] (PMID 19340542)
- [sodium arsenite results in increased susceptibility to [9,10-Dimethyl-1,2-benzanthracene co-treated with Tetradecanoylphorbol Acetate]] which results in increased expression of EZH2 protein (PMID 35364107)
- [Methylcholanthrene co-treated with Tetradecanoylphorbol Acetate] results in increased expression of F11R mRNA (PMID 23519560)
- [Methylcholanthrene co-treated with Tetradecanoylphorbol Acetate] results in decreased expression of FAS mRNA (PMID 23519560)
- [Methylnitronitrosoguanidine co-treated with Tetradecanoylphorbol Acetate] results in increased expression of FAU mRNA (PMID 19840844)
- [Tetradecanoylphorbol Acetate co-treated with [Cadmium Chloride results in increased abundance of Cadmium]] affects the expression of FBLN7 mRNA (PMID 31904401)
- [Methylcholanthrene co-treated with Tetradecanoylphorbol Acetate] results in increased expression of FGF1 mRNA (PMID 23519560)
- [Methylcholanthrene co-treated with Tetradecanoylphorbol Acetate] results in decreased expression of FGF10 mRNA (PMID 23519560)
- [Methylcholanthrene co-treated with Tetradecanoylphorbol Acetate] results in increased expression of FGF18 mRNA (PMID 23519560)
- [Methylcholanthrene co-treated with Tetradecanoylphorbol Acetate] results in decreased expression of FGF7 mRNA (PMID 23519560)
- [Methylcholanthrene co-treated with Tetradecanoylphorbol Acetate] results in decreased expression of FGFR2 mRNA (PMID 23519560)
- 2-(2-amino-3-methoxyphenyl)-4H-1-benzopyran-4-one inhibits the reaction [Tetradecanoylphorbol Acetate results in increased expression of FOS mRNA] (PMID 19945525)
- deguelin inhibits the reaction [Tetradecanoylphorbol Acetate results in increased expression of FOS mRNA] (PMID 9270009)
- myricetin inhibits the reaction [Tetradecanoylphorbol Acetate results in increased expression of FOS mRNA] (PMID 17693661)
- PRKD1 protein promotes the reaction [Tetradecanoylphorbol Acetate promotes the reaction [FOS protein modified form binds to STAR promoter]] (PMID 21047949)
- PRKD1 protein promotes the reaction [Tetradecanoylphorbol Acetate results in increased expression of and results in increased phosphorylation of FOS protein] (PMID 21047949)
- pterostilbene inhibits the reaction [Tetradecanoylphorbol Acetate results in increased activity of FOS protein] (PMID 18551458)
- pterostilbene inhibits the reaction [Tetradecanoylphorbol Acetate results in increased activity of [JUN protein binds to FOS protein]] (PMID 18551458)
- RACK1 protein affects the reaction [Tetradecanoylphorbol Acetate results in increased expression of FOS mRNA] (PMID 12782152)
- Resveratrol inhibits the reaction [Tetradecanoylphorbol Acetate results in increased activity of FOS protein] (PMID 18551458)
- Resveratrol inhibits the reaction [Tetradecanoylphorbol Acetate results in increased activity of [JUN protein binds to FOS protein]] (PMID 18551458)
- Resveratrol inhibits the reaction [Tetradecanoylphorbol Acetate results in increased expression of FOS mRNA] (PMID 10381133)
- SOD2 protein inhibits the reaction [Tetradecanoylphorbol Acetate results in increased expression of FOS mRNA] (PMID 9067545)
- [Tetradecanoylphorbol Acetate co-treated with [Cadmium Chloride results in increased abundance of Cadmium]] affects the expression of FOS mRNA (PMID 31904401)
- Tetradecanoylphorbol Acetate inhibits the reaction [Calcimycin results in increased expression of FOS mRNA] (PMID 1932749)
- Tetradecanoylphorbol Acetate promotes the reaction [Bucladesine results in increased expression of and results in increased phosphorylation of FOS protein] (PMID 19282384)
- Tetradecanoylphorbol Acetate promotes the reaction [FOS protein modified form binds to STAR promoter] (PMID 21047949)
- Tetradecanoylphorbol Acetate results in increased activity of [JUN protein binds to FOS protein] (PMID 18551458)
- Tetradecanoylphorbol Acetate results in increased expression of and results in increased phosphorylation of FOS protein (PMID 21047949)
- U 0126 inhibits the reaction [Tetradecanoylphorbol Acetate results in increased expression of FOS mRNA] (PMID 19945525)
- [Tetradecanoylphorbol Acetate co-treated with [Cadmium Chloride results in increased abundance of Cadmium]] affects the expression of FOSB mRNA (PMID 31904401)
- [Tetradecanoylphorbol Acetate co-treated with [Cadmium Chloride results in increased abundance of Cadmium]] affects the expression of FRMD3 mRNA (PMID 31904401)
- FSCN1 mutant form affects the expression of [Tetradecanoylphorbol Acetate results in increased expression of TNF protein] (PMID 22102721)
- [Methylnitronitrosoguanidine co-treated with Tetradecanoylphorbol Acetate] results in decreased expression of FSTL1 mRNA (PMID 19840844)
- [Tetradecanoylphorbol Acetate co-treated with [Cadmium Chloride results in increased abundance of Cadmium]] affects the expression of FSTL4 mRNA (PMID 31904401)
- [Tetradecanoylphorbol Acetate co-treated with [Cadmium Chloride results in increased abundance of Cadmium]] affects the expression of FXYD6 mRNA (PMID 31904401)
- [Methylcholanthrene co-treated with Tetradecanoylphorbol Acetate] results in increased expression of FYN mRNA (PMID 23519560)
- geraniol inhibits the reaction [Tetradecanoylphorbol Acetate results in decreased expression of G6PD protein] (PMID 23399806)
- [Methylcholanthrene co-treated with Tetradecanoylphorbol Acetate] results in increased expression of GABRA3 mRNA (PMID 23519560)
- [Tetradecanoylphorbol Acetate co-treated with [Cadmium Chloride results in increased abundance of Cadmium]] affects the expression of GAS6 mRNA (PMID 31904401)
- [PSMB8 protein co-treated with PSMB10 protein] affects the reaction [[Tetradecanoylphorbol Acetate co-treated with Ionomycin] results in increased expression of GATA3 mRNA] (PMID 22398747)
- [Tetradecanoylphorbol Acetate co-treated with Ionomycin] results in increased expression of GATA3 mRNA (PMID 22398747)
- [Tetradecanoylphorbol Acetate co-treated with [Cadmium Chloride results in increased abundance of Cadmium]] affects the expression of GATD1 mRNA (PMID 31904401)
- corosolic acid inhibits the reaction [Tetradecanoylphorbol Acetate results in increased expression of GDF11 mRNA] (PMID 32135139)
- [9,10-Dimethyl-1,2-benzanthracene co-treated with Tetradecanoylphorbol Acetate] affects the expression of GJA1 protein (PMID 7586191)
- [9,10-Dimethyl-1,2-benzanthracene co-treated with Tetradecanoylphorbol Acetate] results in increased expression of GJA1 mRNA (PMID 7586191)
- [Methylnitronitrosoguanidine co-treated with Tetradecanoylphorbol Acetate] results in decreased expression of GJA1 mRNA (PMID 19840844)
- Tetradecanoylphorbol Acetate affects the reaction [GJA1 protein results in increased susceptibility to Etoposide] (PMID 23978459)
- [9,10-Dimethyl-1,2-benzanthracene co-treated with Tetradecanoylphorbol Acetate] affects the expression of GJB2 protein (PMID 7586191)
- [9,10-Dimethyl-1,2-benzanthracene co-treated with Tetradecanoylphorbol Acetate] results in increased expression of GJB2 mRNA (PMID 7586191)
- [9,10-Dimethyl-1,2-benzanthracene co-treated with Tetradecanoylphorbol Acetate] results in decreased expression of GJB5 mRNA (PMID 7586191)
- [Methylnitronitrosoguanidine co-treated with Tetradecanoylphorbol Acetate] results in decreased expression of GPC4 mRNA (PMID 19840844)
- Tetradecanoylphorbol Acetate inhibits the reaction [[INS1 protein co-treated with benzamide] results in increased activity of GPD1 protein] (PMID 2523799)
- Tetradecanoylphorbol Acetate inhibits the reaction [[Air Pollutants results in increased abundance of Particulate Matter] which results in decreased expression of GPX4 protein] (PMID 35608139)
- [Methylcholanthrene co-treated with Tetradecanoylphorbol Acetate] results in increased expression of GRIA3 mRNA (PMID 23519560)
- [Methylcholanthrene co-treated with Tetradecanoylphorbol Acetate] results in increased expression of GRIK5 mRNA (PMID 23519560)
- [[9,10-Dimethyl-1,2-benzanthracene co-treated with Tetradecanoylphorbol Acetate] co-treated with argemone oil] results in decreased activity of GSR protein (PMID 20691676)
- [9,10-Dimethyl-1,2-benzanthracene co-treated with [Tetradecanoylphorbol Acetate co-treated with argemone oil]] results in decreased activity of GSR protein (PMID 20691676)
- [[9,10-Dimethyl-1,2-benzanthracene co-treated with Tetradecanoylphorbol Acetate] co-treated with sanguinarine] results in decreased activity of GSR protein (PMID 20691676)
- [9,10-Dimethyl-1,2-benzanthracene co-treated with [Tetradecanoylphorbol Acetate co-treated with sanguinarine]] results in decreased activity of GSR protein (PMID 20691676)
- [9,10-Dimethyl-1,2-benzanthracene co-treated with Tetradecanoylphorbol Acetate] results in decreased activity of GSR protein (PMID 20691676)
- caffeic acid inhibits the reaction [Tetradecanoylphorbol Acetate inhibits the reaction [GSR protein results in increased oxidation of NADP]] (PMID 22036979)
- caffeic acid inhibits the reaction [Tetradecanoylphorbol Acetate results in decreased activity of GSR protein] (PMID 22036979)
- Croton Oil inhibits the reaction [Tetradecanoylphorbol Acetate results in decreased activity of GSR protein] (PMID 11243714)
- geraniol inhibits the reaction [Tetradecanoylphorbol Acetate results in decreased expression of GSR protein] (PMID 23399806)
- geraniol inhibits the reaction [Tetradecanoylphorbol Acetate results in increased activity of GSR protein] (PMID 22760862)
- Iron, Dietary deficiency inhibits the reaction [Tetradecanoylphorbol Acetate results in decreased activity of GSR protein] (PMID 14997284)
- Iron promotes the reaction [Tetradecanoylphorbol Acetate results in decreased activity of GSR protein] (PMID 12504893)
- perillyl alcohol inhibits the reaction [Tetradecanoylphorbol Acetate results in decreased expression of GSR protein] (PMID 19161993)
- Tetradecanoylphorbol Acetate inhibits the reaction [GSR protein results in increased oxidation of NADP] (PMID 22036979)
- Tetradecanoylphorbol Acetate promotes the reaction [1,2-dithiol-3-thione results in increased expression of GSTA1 mRNA] (PMID 7568053)
- Tetradecanoylphorbol Acetate promotes the reaction [2-tert-butylhydroquinone results in increased expression of GSTA1 mRNA] (PMID 7568053)
- Tetradecanoylphorbol Acetate promotes the reaction [benzylideneacetone results in increased expression of GSTA1 mRNA] (PMID 7568053)
- Tetradecanoylphorbol Acetate promotes the reaction [Dimercaprol results in increased expression of GSTA1 mRNA] (PMID 7568053)
- Tetradecanoylphorbol Acetate promotes the reaction [Mercuric Chloride results in increased expression of GSTA1 mRNA] (PMID 7568053)
- Tetradecanoylphorbol Acetate promotes the reaction [sodium arsenite results in increased expression of GSTA1 mRNA] (PMID 7568053)
- Tetradecanoylphorbol Acetate promotes the reaction [sulforaphane results in increased expression of GSTA1 mRNA] (PMID 7568053)
- GSTA4 affects the susceptibility to Tetradecanoylphorbol Acetate (PMID 16044405)
- [sodium arsenite co-treated with Tetradecanoylphorbol Acetate] results in increased expression of GSTA4 mRNA (PMID 16368122)
- [Methylnitronitrosoguanidine co-treated with Tetradecanoylphorbol Acetate] results in decreased expression of GSTM2 mRNA (PMID 19840844)
- [Methylnitronitrosoguanidine co-treated with Tetradecanoylphorbol Acetate] results in increased expression of GSTO1 mRNA (PMID 19840844)
- [Methylnitronitrosoguanidine co-treated with Tetradecanoylphorbol Acetate] results in increased expression of GSTP1 mRNA (PMID 19840844)
- [sodium arsenite co-treated with Tetradecanoylphorbol Acetate] results in increased expression of GSTT1 mRNA (PMID 16368122)
- [Tetradecanoylphorbol Acetate co-treated with [Cadmium Chloride results in increased abundance of Cadmium]] affects the expression of GSTT3 mRNA (PMID 31904401)
- 2-tert-butylhydroquinone inhibits the reaction [[Tetradecanoylphorbol Acetate co-treated with Ionomycin] results in increased expression of GZMB protein] (PMID 30171972)
- [Tetradecanoylphorbol Acetate co-treated with Ionomycin] results in increased expression of GZMB protein (PMID 30171972)
- [Methylcholanthrene co-treated with Tetradecanoylphorbol Acetate] results in decreased expression of H2-DMB1 mRNA (PMID 23519560)
- [Methylcholanthrene co-treated with Tetradecanoylphorbol Acetate] results in decreased expression of H2-DMB2 mRNA (PMID 23519560)
- [Tetradecanoylphorbol Acetate co-treated with [Cadmium Chloride results in increased abundance of Cadmium]] affects the expression of H2-K1 mRNA (PMID 31904401)
- [Methylcholanthrene co-treated with Tetradecanoylphorbol Acetate] results in decreased expression of H2-T24 mRNA (PMID 23519560)
- [[9,10-Dimethyl-1,2-benzanthracene co-treated with Tetradecanoylphorbol Acetate] co-treated with argemone oil] results in decreased activity of HAL protein (PMID 20691676)
- [9,10-Dimethyl-1,2-benzanthracene co-treated with [Tetradecanoylphorbol Acetate co-treated with argemone oil]] results in decreased activity of HAL protein (PMID 20691676)
- [[9,10-Dimethyl-1,2-benzanthracene co-treated with Tetradecanoylphorbol Acetate] co-treated with sanguinarine] results in decreased activity of HAL protein (PMID 20691676)
- [9,10-Dimethyl-1,2-benzanthracene co-treated with [Tetradecanoylphorbol Acetate co-treated with sanguinarine]] results in decreased activity of HAL protein (PMID 20691676)
- [9,10-Dimethyl-1,2-benzanthracene co-treated with Tetradecanoylphorbol Acetate] results in decreased activity of HAL protein (PMID 20691676)
- GW280264X inhibits the reaction [Tetradecanoylphorbol Acetate results in increased secretion of HBEGF protein] (PMID 28703301)
- RHBDF2 protein affects the reaction [Tetradecanoylphorbol Acetate results in increased secretion of HBEGF protein] (PMID 28703301)
- [Tetradecanoylphorbol Acetate co-treated with Capsaicin] results in increased expression of HBEGF mRNA (PMID 20660715)
- [Methylcholanthrene co-treated with Tetradecanoylphorbol Acetate] results in increased expression of HCK mRNA (PMID 23519560)
